Organism: Homo sapiens

Receptors in cell-cell communication lists:
1. CYSLTR1 (Cysteinyl leukotriene receptor 1): listed by CellPhoneDB v5; Signaling by Lipoxin/Leukotriene; ligand-receptor
2. CYSLTR2 (Cysteinyl leukotriene receptor 2): listed by CellPhoneDB v5; Signaling by Lipoxin/Leukotriene; ligand-receptor
3. GPR17 (Uracil nucleotide/cysteinyl leukotriene receptor): listed by CellPhoneDB v5; Signaling by Lipoxin/Leukotriene; ligand-receptor

Ligand: LeukotrieneD4 (made or released through GGT1+GGT5)